Pathway figure: Schema of miR-21 regulated PTEN, PDCD4, SPRY2 pathway
Paper: Expression signatures and roles of microRNAs in inflammatory breast cancer. Yihang Qi, et al. Cancer Cell Int. 2019;19:23. PMC6357482, F6
Possible Homo sapiens genes, matched automatically to the figure's text: LPA, ZEB1, SPRY2, PDCD4, PTEN

Caption: Schema of miR-21 regulated PTEN, PDCD4, SPRY2 pathway. Schematic diagram representing the mechanism of LPA-induced early steps of metastasis formation. Acting on LPA1 receptor LPA activates PI3K/AKT inducing ZEB1 expression and down-stream activation of miR-21 that by inhibiting the expression of anti-metastatic genes (PTEN, PDCD4, SPRY2) induces cell migration, invasion and metastasis dissemination
